MNXR131688: glutaconate CoA-transferase

Reaction: 3-Hydroxyglutaryl-CoA (MNXM166184) + trans-glutaconate (MNXM733969) = 5 H(+) (MNXM1) + 3-hydroxyglutarate (MNXM36521) + (2E)-glutaconyl-CoA (MNXM725881)
Mass and charge balanced.
Compounds:
- 3-Hydroxyglutaryl-CoA (MNXM166184; sabiorkM:26437), C26H42N7O20P3S, charge 0, SMILES CC(C)(COP(=O)(O)OP(=O)(O)OC[C@H]1O[C@@H](N2C=NC3=C(N)N=CN=C32)[C@H](O)[C@@H]1OP(=O)(O)O)[C@@H](O)C(O)=NCCC(O)=NCCSC(=O)CC(O)CC(=O)O
- trans-glutaconate (MNXM733969; chebi:36460), C5H4O4, charge -2, SMILES O=C([O-])/C=C/CC(=O)[O-]
- H(+) (MNXM1; mnx:PROTON), H, charge 1, SMILES [H+]
- 3-hydroxyglutarate (MNXM36521; chebi:191379), C5H6O5, charge -2, SMILES O=C([O-])CC(O)CC(=O)[O-]
- (2E)-glutaconyl-CoA (MNXM725881; chebi:57353), C26H35N7O19P3S, charge -5, SMILES CC(C)(COP(=O)([O-])OP(=O)([O-])OC[C@H]1O[C@@H](N2C=NC3=C2N=CN=C3N)[C@H](O)[C@@H]1OP(=O)([O-])[O-])[C@@H](O)C(=O)NCCC(=O)NCCSC(=O)/C=C/CC(=O)[O-]
EC numbers: 2.8.3.12 (glutaconate CoA-transferase)

The same reaction in each source database:
- SABIO-RK 13024: Glutaconyl-1-CoA + 3-Hydroxyglutarate = (E)-Glutaconate + 3-Hydroxyglutaryl-CoA
